Compound: Tetracenomycin X
KEGG compound C12380

Properties:
Formula: C24H22O11
Exact mass: 486.1162
Mol weight: 486.42

Reactions:
Tetracenomycin A2 <=> Tetracenomycin X (R06714)

Pathways:
Biosynthesis of type II polyketide products (map01057)
Biosynthesis of secondary metabolites (map01110)

Classification:
Lipids > PK  Polyketides > PK13 Aromatic polyketides > PK1312 Other aromatic polyketides
Secondary metabolites in pathway maps [br08011.html] > Biosynthetic pathways and modules of secondary metabolites

Cross-references:
CAS: 121245-07-6
PubChem: 582770
PDB-CCD: OCW[PDBj]
NIKKAJI: J1.275.898G
